Regulon: HisR regulon
Species: Eubacterium rectale ATCC 33656
Database: RegPrecise 3
Biological process: Histidine biosynthesis
Effector: Histidine
Regulator family: TrpR
Regulator locus tag: EUBREC_1393
Regulog: HisR - Clostridia-3
Regulator type: Transcription factor
Regulation mode: repressor
Size: 9 genes in 3 operons
Method: comparative genomics reconstruction; positions are relative to the first gene's start codon

Regulated operons:
- hisX-hisY-hisZ. Site: TACTTTAGCGTGATAATTTG at -83 (score 5.2). Genes: hisX (EUBREC_2005): Histidine ABC transporter, histidine-binding protein (TC 3.A.1); hisY (EUBREC_2004): Histidine ABC transporter, permease protein; hisZ (EUBREC_2003): Histidine ABC transporter, ATP-binding protein.
- hisR. Site: AACTTTAATATGTTAAAATT at -37 (score 5.3). Genes: hisR (EUBREC_1393): Predicted histidine repressor, TrpR family.
- hisZ-hisG-hisD-hisB-hisIE. Site: CACTTTACTACAAGAAAGCG at 23 (score 4.6). Genes: hisZ (EUBREC_1685): ATP phosphoribosyltransferase regulatory subunit (EC 2.4.2.17); hisG (EUBREC_1686): ATP phosphoribosyltransferase catalytic subunit (EC 2.4.2.17); hisD (EUBREC_1687): Histidinol dehydrogenase (EC 1.1.1.23); hisB (EUBREC_1688): Imidazoleglycerol-phosphate dehydratase (EC 4.2.1.19); hisIE (EUBREC_1689): Phosphoribosyl-AMP cyclohydrolase (EC 3.5.4.19) / Phosphoribosyl-ATP pyrophosphatase (EC 3.6.1.31).
